Therapeutic Strategies for SLE by Targeting Anti-dsDNA Antibodies
The Therapeutic Strategies for SLE by Targeting Anti-dsDNA Antibodies. Yaqi Wang, et al. Clin Rev Allergy Immunol. 2022;63(2):152-165. PMC9464114, F1

The pathogenic mechanism of anti-dsDNA antibodies in neuropsychiatric lupus, lupus nephritis, and CLE. Anti-dsDNA antibodies can cause the apoptotic cell death of primary neurons by activation of caspase 3 and react with NMDAR, leading to a calcium influx and neuronal excitotoxicity. After binding to DNA and non-DNA antigens, the anti-dsDNA antibodies induce apoptosis via upregulation of the p53 or Fas gene. The internalized anti-dsDNA antibodies activate the protein kinase C (PKC), mitogen-activated protein kinase (MAPK), and signal transducer and activator of transcription (STAT3) signaling pathways; attract immune cells; and enhance cellular proliferation. The deposition of anti-dsDNA IgG, proinflammatory or profibrogenic cytokines, the TWEAK/Fn14, and epithelial mesenchymal transitions (EMT) signaling pathways initiate renal fibrosis in lupus nephritis. Anti-DNA IgG specifically binds to keratinocytes, which promotes the secretion of proinflammatory factors and keratinocyte apoptosis via the TWEAK/Fn14 signaling pathway. This subsequently induces an infiltration of immune cells

Automatic matches of the figure's words to Homo sapiens gene names (unchecked): CASP1, CASP2, CASP4, CASP5, CASP6, CASP8, CASP9, CASP10, CASP12, CASP14, CASP3, CASP7, GRIN1, GRIN2A, GRIN2B, GRIN2C, GRIN2D, GRIN3A, GRIN3B, FAS, FASN, TP53, TP63, TP73, MAPK1, MAPK3, MAPK11, MAPK12, MAPK13, MAPK14, MAPK8, MAPK9, MAPK10, STAT3, PRRT2, PRKCA, PRKCB, PRKCD, PRKCE, PRKCG, PRKCH, PRKCI, PRKCQ, PRKCZ, PRKD3, COL1A1, COL1A2, TNFSF12, TNFRSF12A, EIF2B5, RTRAF
